Curated chemical-gene interactions, Comparative Toxicogenomics Database
Organism: Mus musculus

The compound results in increased expression of mRNA:
- Fmo2, Gjb1, Krt8, Mucl1, Mup2, Mup5, Tafa5, Zfp459 (PMID 21621594)
- Ar, Cyp3a11 (PMID 19490052)
- Bmal1, Per1 (PMID 16269518)
- Pck1, Trim63 (PMID 20065017)

The compound results in decreased expression of mRNA:
- Arhgap45, Cbll1, Gbp2b, Ltf, Srsf7, Tex261 (PMID 21621594)
- Nr1d1, Per2 (PMID 16269518)

The compound results in decreased expression of protein:
- Ifng, Ighe, Il10, Il2, Il4 (PMID 15821026)

The compound results in decreased secretion of protein:
- Il10, Il12b, Lcn2 (PMID 28003376)
- Cxcl15 (PMID 14694204)

The compound results in increased activity of protein:
- Ahr, Nfe2l2 (PMID 30203046)
- Tat (PMID 14694204)

The compound results in increased expression of protein:
- Ar (PMID 19490052)

Interactions in context:
- [Phenytoin co-treated with the compound] results in increased expression of AR protein (PMID 19490052)
- the compound inhibits the reaction [Dinitrochlorobenzene results in increased expression of CCL11 mRNA] (PMID 23133493)
- the compound inhibits the reaction [Dinitrochlorobenzene results in increased expression of CCL2 mRNA] (PMID 23133493)
- the compound inhibits the reaction [Dinitrochlorobenzene results in increased expression of CCR3 mRNA] (PMID 23133493)
- the compound inhibits the reaction [Dinitrochlorobenzene results in increased expression of IFNG mRNA] (PMID 23133493)
- the compound inhibits the reaction [Dinitrochlorobenzene results in increased expression of IFNG protein] (PMID 23133493)
- the compound inhibits the reaction [Dinitrochlorobenzene results in increased expression of IL13 protein] (PMID 23133493)
- the compound inhibits the reaction [Dinitrochlorobenzene results in increased expression of IL17A mRNA] (PMID 23133493)
- the compound inhibits the reaction [Picryl Chloride results in increased expression of IL18 protein] (PMID 16442096)
- the compound inhibits the reaction [Picryl Chloride results in increased expression of IL1B protein] (PMID 16442096)
- the compound inhibits the reaction [Dinitrochlorobenzene results in increased expression of IL4 mRNA] (PMID 23133493)
- the compound inhibits the reaction [Dinitrochlorobenzene results in increased expression of IL4 protein] (PMID 23133493)
- the compound inhibits the reaction [Picryl Chloride results in increased expression of IL4 protein] (PMID 16442096)
- the compound inhibits the reaction [Dinitrochlorobenzene results in increased expression of IL5 mRNA] (PMID 23133493)
- the compound inhibits the reaction [Picryl Chloride results in increased expression of IL6 protein] (PMID 16442096)
- the compound inhibits the reaction [Picryl Chloride results in increased activity of MPO protein] (PMID 16442096)
- the compound inhibits the reaction [[Lipopolysaccharides co-treated with Galactosamine] results in increased expression of TNF protein] (PMID 20054000)

Effects on cell and tissue processes:
- Alendronate inhibits the reaction [the compound results in increased apoptotic process], in Bone and Bones, Osteocytes (PMID 18597631)
- GJA1 mutant form inhibits the reaction [Alendronate inhibits the reaction [the compound results in increased apoptotic process]], in Bone and Bones, Osteocytes (PMID 18597631)
- the compound results in increased apoptotic process, in Bone and Bones, Osteocytes (PMID 18597631)
- the compound results in increased apoptotic process, in Cell Line, Tumor (PMID 8485807)
- the compound results in decreased cell population proliferation, in Mast Cells, Cell Line (PMID 10335920)
- [the compound results in increased positive regulation of response to drug] which results in increased susceptibility to Protein Kinase Inhibitors, in Kidney (PMID 28003376)
- [Protein Kinase Inhibitors results in increased positive regulation of response to drug] which results in increased susceptibility to the compound, in Kidney (PMID 28003376)

Compound: Prednisolone (MeSH D011239)
